a 5'-end (N(7)-methyl 5'-triphosphoguanosine)-guanosine in mRNA (cpd42927) in ModelSEED biochemistry

Formed in:
- S-Adenosyl-L-methionine + a 5'-end (5'-triphosphoguanosine)-guanosine in mRNA <=> S-Adenosyl-homocysteine + a 5'-end (N(7)-methyl 5'-triphosphoguanosine)-guanosine in mRNA (rxn54945)
Consumed in:
- S-Adenosyl-L-methionine + a 5'-end (N(7)-methyl 5'-triphosphoguanosine)-guanosine in mRNA <=> S-Adenosyl-homocysteine + H+ + a 5'-end (N(7)-methyl 5'-triphosphoguanosine)-(2'-O-methyl-guanosine) in mRNA (rxn54947)
- H2O + a 5'-end (N(7)-methyl 5'-triphosphoguanosine)-guanosine in mRNA <=> 2 H+ + 7-Methylguanosine 5'-diphosphate + a 5'-end phospho-guanosine in mRNA (rxn54949)